D-erythro-1-(Imidazol-4-yl)glycerol 3-phosphate
KEGG compound C04666
Also called: D-erythro-Imidazole-glycerol 3-phosphate; D-erythro-Imidazole-glycerol phosphate

Properties
- Formula: C6H11N2O6P
- Exact mass: 238.0355
- Mol weight: 238.14

Reactions
- D-erythro-1-(Imidazol-4-yl)glycerol 3-phosphate <=> 3-(Imidazol-4-yl)-2-oxopropyl phosphate + H2O (R03457, EC 4.2.1.19)
- N-(5'-Phospho-D-1'-ribulosylformimino)-5-amino-1-(5''-phospho-D-ribosyl)-4-imidazolecarboxamide + L-Glutamine <=> D-erythro-1-(Imidazol-4-yl)glycerol 3-phosphate + 1-(5'-Phosphoribosyl)-5-amino-4-imidazolecarboxamide + L-Glutamate (R04558, EC 4.3.2.10)
- N-(5'-Phospho-D-1'-ribulosylformimino)-5-amino-1-(5''-phospho-D-ribosyl)-4-imidazolecarboxamide + Ammonia <=> 1-(5'-Phosphoribosyl)-5-amino-4-imidazolecarboxamide + D-erythro-1-(Imidazol-4-yl)glycerol 3-phosphate + H2O (R12152, EC 4.3.2.10)

Pathways
- Histidine metabolism (map00340)
- Biosynthesis of alkaloids derived from histidine and purine (map01065)
- Metabolic pathways (map01100)
- Biosynthesis of secondary metabolites (map01110)
- Biosynthesis of amino acids (map01230)

Modules
- Histidine biosynthesis, PRPP => histidine (M00026)

Cross-references
- PubChem: 7249
- KNApSAcK: C00007478
- PDB-CCD: IYP[PDBj]
- NIKKAJI: J721.046I
